Activation, AhR leads to Up Regulation, CYP1A1
Key event relationship 19, AOP-Wiki
Upstream event: Activation, AhR
Downstream event: Up Regulation, CYP1A1

Part of:
- AhR activation leading to hepatic steatosis (AOP 57)